Drug: Vernakalant hydrochloride (USAN)
KEGG drug D06665

Properties:
- Formula: C20H31NO4. HCl
- Exact mass: 385.2020
- Mol weight: 385.92

Efficacy:
- Antiarrhythmic

Targets:
- KCNA5
- KCND3
- SCN5A

Pathways of the targets:
- Adrenergic signaling in cardiomyocytes (hsa04261)

Interactions:
- Drug interaction

Class:
- Cardiovascular agent
- DG01653  Antiarrhythmics
- DG01648  Class III antiarrhythmic agent

Classification:
- Anatomical Therapeutic Chemical (ATC) classification > C CARDIOVASCULAR SYSTEM > C01 CARDIAC THERAPY > C01B ANTIARRHYTHMICS, CLASS I AND III > C01BG Other antiarrhythmics, class I and III > C01BG11 Vernakalant
- Drug groups > Cardiovascular agent > DG01653  Antiarrhythmics > DG01648  Class III antiarrhythmic agent
- Target-based classification of drugs > Ion channels > Voltage-gated ion channels > Sodium channels > SCN5A
- Target-based classification of drugs > Ion channels > Voltage-gated ion channels > Potassium channels > KCNA5
- Target-based classification of drugs > Ion channels > Voltage-gated ion channels > Potassium channels > KCND3
- New drug approvals in Europe [br08329.html] > European public assessment reports (EPAR) authorised medicine

Comment:
- Treatment of patients with atrial fibrillation and atrial flutter
- ATC code: C01BG11

Cross-references:
- CAS: 748810-28-8
- PubChem: 47208316
- LigandBox: D06665
